Fast regulation of the NFKB signalling pathway in human skeletal muscle revealed by high-intensity exercise and ischaemia at exhaustion: Role of oxygenation and metabolite accumulation
Fast regulation of the NF-κB signalling pathway in human skeletal muscle revealed by high-intensity exercise and ischaemia at exhaustion: Role of oxygenation and metabolite accumulation. Angel Gallego-Selles, et al. Redox Biol. 2022 Sep;55:102398. PMC9287614, GA1

Schematic outline of the fast regulation of NF-κB signalling by exercise to exhaustion in normoxia and severe acute hypoxia in human skeletal muscle, revealed by ischaemia application at exhaustion.

Automatic matches of the figure's words to Homo sapiens gene names (unchecked): PSMA1, PSMA2, PSMA3, PSMA4, PSMA5, PSMA6, PSMA7, PSMA8, PSMB1, PSMB10, PSMB2, PSMB3, PSMB4, PSMB5, PSMB6, PSMB7, PSMB8, PSMB9, PSMC1, PSMC2, PSMC3, PSMC4, PSMC5, PSMC6, PSMD1, PSMD10, PSMD11, PSMD12, PSMD13, PSMD14, PSMD2, PSMD3, PSMD4, PSMD5, PSMD6, PSMD7, PSMD8, PSMD9, PSME1, PSME2, PSME3, PSMF1, SEM1, USP5, ZBED1, CAMK2G, APRT, MFAP1, NFKB1, STAT3
